# TOX2
Organism: Homo sapiens
Identifier: Q96NM4
Protein name: TOX high mobility group box family member 2

Regulation collected from pathway and interaction resources:
1. AR (Androgen receptor) regulates transcription of TOX2 [HTRIdb; PMID 20610535]
2. FOXP3 (Forkhead box protein P3) regulates transcription of TOX2 [HTRIdb; PMID 20554955]
3. RUNX1 (Runt-related transcription factor 1) regulates transcription of TOX2 [PAZAR, ReMap, DoRothEA confidence B; PMID 20019798]

Intercellular roles and location: intracellular